Pathway figure: Nrf2 and NFKB signaling pathways by royal jelly (RJ)
Paper: Royal Jelly: Biological Action and Health Benefits. Nada Oršolić, et al. Int J Mol Sci. 2024 Jun;25(11). PMC11172503, F1
Possible Homo sapiens genes, matched automatically to the figure's text: TNF, LOX, MT-CO2, MMP2, MMP9, MAF, CAT, NQO1, COPD

Caption: Modulation of Nrf2 and NF-κB signaling pathways by royal jelly (RJ). RJ reduces reactive oxygen species (ROS)-induced tissue damage and toxicity by modulating Nrf2 and NF-κB signaling pathways. Nrf2 and NF-κB are important regulators of the body’s response to oxidative stress and inflammation. The figure shows potential molecular mechanisms of RJ action via Nrf2 and NF-κB pathways and important effects on harmful exogenous and endogenous factors, as well as interplay between Nrf2 and NF-κB signaling. NF-κB functions as a homo- or heterodimer derived from one or more of the five members of the NF-κB family (RelA/p65, RelB, cRel, NF-κB1 or p50, and NF-κB2 or p52), and is activated by stimulus-dependent inhibitor degradation, post-translational modifications, nuclear translocation, and chromatin-binding. The activated NF-κB drives the pro-inflammatory response that plays an important role in the pathogenesis of chronic inflammatory diseases. In the nucleus, p65 coordinates gene transcription by recruiting coactivators (e.g., CREB-binding proteins (CBP)) or corepressors (e.g., histone deacetylases (HDACs)). Nrf2 and NF-κB compete for the CBP-binding in the nucleus; which transcription factor will bind to CBP depends on the relative amounts of translocated Nrf2 and NF-κB. In addition, NF-κB recruits HDAC3 which deacetylates Nrf2, reduces Nrf2 levels, and inhibits expression of ARE-dependent genes
